Reaction: PMF (MNXM01) [side 1] + (S)-carnitine (MNXM1105736) [side 1] = PMF (MNXM01) [side 2] + (S)-carnitine (MNXM1105736) [side 2]
Mass and charge balanced. Transport between compartments.
Compounds:
- PMF (MNXM01; mnx:PMF), H, charge 1, SMILES [H+]
- (S)-carnitine (MNXM1105736; chebi:11060), C7H15NO3, charge 0, SMILES C[N+](C)(C)C[C@@H](O)CC(=O)[O-]

The same reaction in each source database:
- ModelSEED: H+ [outside] + D-Carnitine [outside] = H+ [inside] + D-Carnitine [inside]

Names: D-carnitine outward transport (H+ antiport); CRNDt2rpp

Source identifiers: ModelSEED rxn08261
MetaNetX MNXR190839
